# Bathorhodopsin <=> Lumirhodopsin
KEGG reaction R05041

Equation:
Bathorhodopsin <=> Lumirhodopsin

Compounds:
  Bathorhodopsin (C05914, C20H28R)
  Lumirhodopsin (C05915, C20H28R)

Pathways:
  Retinol metabolism (map00830)

Comment:
  spontaneous
